3-methyl-dCMP + 2-oxoglutarate + O2 = dCMP + formaldehyde + succinate + CO2 + H(+)
Rhea reaction RHEA:89051

Left side:
- 3-methyl-dCMP [3-methyl-dCMP(1-)]: CHEBI:746875; formula C10H15N3O7P, charge -1
- 2-oxoglutarate [2-oxoglutarate(2−)]: CHEBI:16810; formula C5H4O5, charge -2; SMILES O=C([O-])CCC(=O)C(=O)[O-]
- O2 [dioxygen]: CHEBI:15379; formula O2, charge 0; SMILES O=O
Right side:
- dCMP [2'-deoxycytosine 5'-monophosphate(2−)]: CHEBI:57566; formula C9H12N3O7P, charge -2; SMILES Nc1ccn([C@H]2C[C@H](O)[C@@H](COP(=O)([O-])[O-])O2)c(=O)n1
- formaldehyde: CHEBI:16842; formula CH2O, charge 0; SMILES C=O
- succinate [succinate(2−)]: CHEBI:30031; formula C4H4O4, charge -2; SMILES O=C([O-])CCC(=O)[O-]
- CO2 [carbon dioxide]: CHEBI:16526; formula CO2, charge 0; SMILES O=C=O
- H(+) [hydron]: CHEBI:15378; formula H, charge 1; SMILES [H+]
Status: approved, chemically balanced.

Enzymes curated in Swiss-Prot (4 proteins, 4 organisms):
- Homo sapiens (Human): ALKBH6, Demethylase ALKBH6 (Q3KRA9; physiological direction left-to-right; experimental; PMID:40885392)
- Danio rerio (Zebrafish) (Brachydanio rerio): alkbh6, Demethylase ALKBH6 (Q6IQE9; physiological direction left-to-right; by similarity)
- Mus musculus (Mouse): Alkbh6, Demethylase ALKBH6 (Q8K2U2; physiological direction left-to-right; by similarity)
- Xenopus laevis (African clawed frog): alkbh6, Demethylase ALKBH6 (Q5PQ59; physiological direction left-to-right; by similarity)

Literature: PMID:40885392
